Cytosolic DNA recognition pathway for IL-1B production
A new cytosolic DNA-recognition pathway for DNA-induced inflammatory responses. Jun Meng, et al. Cell Mol Immunol. 2014 Nov;11(6):506-509. PMC4220839, F2

Cytosolic DNA recognition pathway for IL-1β production. Upon recognition of DNA, AIM2 interacts with ASC, a common adaptor of the inflammasome, leading to the assembly of an inflammasome and the cleavage of caspase-1, which induces the processing of pro-IL-1β and the secretion of IL-1β. Roth et al. demonstrated a new cytosolic DNA sensing pathway that was able to induce IL-1β. The presence of DNA or a DNA virus in the cytosol induces the formation of dsDNA–Rad50–CARD9 signaling complexes, which control NF-κB activation and the transcription of the gene encoding pro-IL-1β. AIM2, absent in melanoma 2; CARD9, caspase recruitment domain-containing protein 9.

Possible Homo sapiens genes, matched automatically to the figure's text: CARD9, RAD50, AIM2, IL1B
